A mathematical model

Component membrane
  values: V = -87 millivolt, R = 8314.47 joule per kilomole kelvin, T = 310 kelvin, F = 96485.3 coulomb per mole, C = 0.075 microF, i_pulse = 0 nanoA
  RTONF = R * T / F
  d(V)/dtime = (-(i_f + i_K + i_K1 + i_to + i_Na_b + i_Ca_b + i_p + i_NaCa + i_Na + i_si + i_pulse)) / C
Component hyperpolarising_activated_current
  values: g_f_Na = 3 microS, g_f_K = 3 microS, Km_f = 45 millimolar
  E_Na = RTONF * ln(Nao / Nai)
  E_K = RTONF * ln(Kc / Ki)
  i_fNa = y * Kc / (Kc + Km_f) * g_f_Na * (V - E_Na)
  i_fK = y * Kc / (Kc + Km_f) * g_f_K * (V - E_K)
  i_f = i_fNa + i_fK
Component hyperpolarising_activated_current_y_gate
  values: y = 0.2, delta_y = 1e-05 millivolt
  alpha_y = 0.05 * exp((-0.067) * (V + 52 - 10))
  E0_y = V + 52 - 10
  beta_y = {2.5 if abs(E0_y) < delta_y; otherwise 1 * E0_y / (1 - exp((-0.2) * E0_y))}
  d(y)/dtime = alpha_y * (1 - y) - beta_y * y
Component time_dependent_potassium_current
  values: i_K_max = 180 nanoA
  I_K = i_K_max * (Ki - Kc * exp((-V) / RTONF)) / 140
  i_K = x * I_K
Component time_dependent_potassium_current_x_gate
  values: x = 0.01
  alpha_x = 0.5 * exp(0.0826 * (V + 50)) / (1 + exp(0.057 * (V + 50)))
  beta_x = 1.3 * exp((-0.06) * (V + 20)) / (1 + exp((-0.04) * (V + 20)))
  d(x)/dtime = alpha_x * (1 - x) - beta_x * x
Component time_independent_potassium_current
  values: g_K1 = 920 microS, Km_K1 = 210 millimolar
  i_K1 = g_K1 * Kc / (Kc + Km_K1) * (V - E_K) / (1 + exp((V + 10 - E_K) * 2 / RTONF))
Component transient_outward_current
  values: Km_to = 10 millimolar, Km_Ca = 0.0005 millimolar, g_to = 0.28 microS per millimolar
  i_to = s * g_to * (0.2 + Kc / (Km_to + Kc)) * Cai / (Km_Ca + Cai) * (V + 10) / (1 - exp((-0.2) * (V + 10))) * (Ki * exp(0.5 * V / RTONF) - Kc * exp((-0.5) * V / RTONF))
Component transient_outward_current_s_gate
  values: s = 1
  alpha_s = 0.033 * exp((-V) / 17)
  beta_s = 33 / (1 + exp((-(V + 10)) / 8))
  d(s)/dtime = alpha_s * (1 - s) - beta_s * s
Component sodium_background_current
  values: g_Nab = 0.18 microS
  i_Na_b = g_Nab * (V - E_Na)
Component calcium_background_current
  values: g_Cab = 0.02 microS
  E_Ca = 0.5 * RTONF * ln(Cao / Cai)
  i_Ca_b = g_Cab * (V - E_Ca)
Component sodium_potassium_pump
  values: I_p = 125 nanoA, K_mK = 1 millimolar, K_mNa = 40 millimolar
  i_p = I_p * Kc / (K_mK + Kc) * Nai / (K_mNa + Nai)
Component Na_Ca_exchanger
  values: n_NaCa = 3, K_NaCa = 0.02 nanoA, d_NaCa = 0.001, gamma = 0.5
  i_NaCa = K_NaCa * (exp(gamma * (n_NaCa - 2) * V / RTONF) * Nai^n_NaCa * Cao - exp((gamma - 1) * (n_NaCa - 2) * V / RTONF) * Nao^n_NaCa * Cai) / ((1 + d_NaCa * (Cai * Nao^n_NaCa + Cao * Nai^n_NaCa)) * (1 + Cai / 0.0069))
Component fast_sodium_current
  values: g_Na = 750 microS
  E_mh = RTONF * ln((Nao + 0.12 * Kc) / (Nai + 0.12 * Ki))
  i_Na = g_Na * m^3 * h * (V - E_mh)
Component fast_sodium_current_m_gate
  values: m = 0.01, delta_m = 1e-05 millivolt
  E0_m = V + 41
  alpha_m = {2000 if abs(E0_m) < delta_m; otherwise 200 * E0_m / (1 - exp((-0.1) * E0_m))}
  beta_m = 8000 * exp((-0.056) * (V + 66))
  d(m)/dtime = alpha_m * (1 - m) - beta_m * m
Component fast_sodium_current_h_gate
  values: h = 0.8
  alpha_h = 20 * exp((-0.125) * (V + 75))
  beta_h = 2000 / (320 * exp((-0.1) * (V + 75)) + 1)
  d(h)/dtime = alpha_h * (1 - h) - beta_h * h
Component second_inward_current
  values: P_si = 15 nanoA per millimolar
  i_siCa = 4 * P_si * (V - 50) / (RTONF * (1 - exp((-1) * (V - 50) * 2 / RTONF))) * (Cai * exp(100 / RTONF) - Cao * exp((-2) * (V - 50) / RTONF)) * d * f * f2
  i_siK = 0.01 * P_si * (V - 50) / (RTONF * (1 - exp((-1) * (V - 50) / RTONF))) * (Ki * exp(50 / RTONF) - Kc * exp((-1) * (V - 50) / RTONF)) * d * f * f2
  i_siNa = 0.01 * P_si * (V - 50) / (RTONF * (1 - exp((-1) * (V - 50) / RTONF))) * (Nai * exp(50 / RTONF) - Nao * exp((-1) * (V - 50) / RTONF)) * d * f * f2
  i_si = i_siCa + i_siK + i_siNa
Component second_inward_current_d_gate
  values: d = 0.005, delta_d = 0.0001 millivolt
  E0_d = V + 24 - 5
  alpha_d = {120 if abs(E0_d) < delta_d; otherwise 30 * E0_d / (1 - exp((-1) * E0_d / 4))}
  beta_d = {120 if abs(E0_d) < delta_d; otherwise 12 * E0_d / (exp(E0_d / 10) - 1)}
  d(d)/dtime = alpha_d * (1 - d) - beta_d * d
Component second_inward_current_f_gate
  values: f = 1, delta_f = 0.0001 millivolt
  E0_f = V + 34
  alpha_f = {25 if abs(E0_f) < delta_f; otherwise 6.25 * E0_f / (exp(E0_f / 4) - 1)}
  beta_f = 50 / (1 + exp((-1) * (V + 34) / 4))
  d(f)/dtime = alpha_f * (1 - f) - beta_f * f
Component second_inward_current_f2_gate
  values: f2 = 1, alpha_f2 = 5 per second, K_mf2 = 0.001 millimolar
  d(f2)/dtime = alpha_f2 - f2 * (alpha_f2 + beta_f2)
  beta_f2 = Cai * alpha_f2 / K_mf2
Component extracellular_sodium_concentration
  values: Nao = 140 millimolar
Component intracellular_sodium_concentration
  values: Nai = 8 millimolar, radius = 0.05 micrometre, length = 2 micrometre, V_e_ratio = 0.1
  V_Cell = 3.14159 * radius^2 * length
  Vi = V_Cell * (1 - V_e_ratio)
  d(Nai)/dtime = (-1) * (i_Na + i_Na_b + i_fNa + i_siNa + i_p * 3 + i_NaCa * n_NaCa / (n_NaCa - 2)) / (1 * Vi * F)
Component extracellular_calcium_concentration
  values: Cao = 2 millimolar
Component intracellular_calcium_concentration
  values: Cai = 5e-05 millimolar, Ca_up = 2 millimolar, Ca_rel = 1 millimolar, Ca_up_max = 5 millimolar, K_mCa = 0.001 millimolar, p = 1, tau_up = 0.025 second, tau_rep = 2 second, tau_rel = 0.05 second, rCa = 2
  i_up = 2 * 1 * Vi * F / (1 * tau_up * Ca_up_max) * Cai * (Ca_up_max - Ca_up)
  i_tr = 2 * 1 * V_rel * F / (1 * tau_rep) * p * (Ca_up - Ca_rel)
  alpha_p = 0.625 * (V + 34) / (exp((V + 34) / 4) - 1)
  beta_p = 5 / (1 + exp((-1) * (V + 34) / 4))
  i_rel = 2 * 1 * V_rel * F / (1 * tau_rel) * Ca_rel * Cai^rCa / (Cai^rCa + K_mCa^rCa)
  d(p)/dtime = alpha_p * (1 - p) - beta_p * p
  d(Ca_up)/dtime = 1 * (i_up - i_tr) / (2 * 1 * V_up * F)
  V_up = Vi * 0.05
  d(Ca_rel)/dtime = 1 * (i_tr - i_rel) / (2 * 1 * V_rel * F)
  V_rel = Vi * 0.02
  d(Cai)/dtime = (-1) * (i_siCa + i_Ca_b - 2 * i_NaCa / (n_NaCa - 2) - i_rel + i_up) / (2 * 1 * Vi * F)
Component extracellular_potassium_concentration
  values: Kc = 4 millimolar, Ve = 0.00157 micrometre3, Kb = 4 millimolar, pf = 0.7 per second
  i_mK = i_K1 + i_K + i_fK + i_siK + i_to - 2 * i_p
  d(Kc)/dtime = (-pf) * (Kc - Kb) + 1 * i_mK / (1 * Ve * F)
Component intracellular_potassium_concentration
  values: Ki = 140 millimolar
  d(Ki)/dtime = (-1) * i_mK / (1 * Vi * F)

This is Di Francesco-Noble Purkinje Fibre Model 1985 (CellML model, repository ModelEngineering/ExplorerSB).

Publication: PMID 2578676

This model has been curated and unit-checked by Penny Noble of Oxford University and is known to run in PCEnv and COR and reproduce the results published in the paper it is based on.
During the years that followed the formulation of the McAllister-Noble-Tsien Purkinje fibre model in 1975 and the Beeler-Reuter mammalian ventricular model in 1977, many experiments were performed which provided a greater insight into the working of the ion channels in cardiac tissue. D. Di Francesco and D. Noble (1985) constructed a new model of cardiac electrical activity which sought to incorporate much of this new data (see the figure below).
The complete original paper reference is cited below:
A Model of the Cardiac Electrical Activity Incorporating Ionic Pumps and Concentration Changes - Simulations of Ionic Currents and Concentration Changes, Di Francesco, D. and Noble, D. Phil. Trans. R. Soc. Lond. , B307, 353-398. (The full text of the article is available to members on the JSTOR website.) PubMed ID: 2578676
The membrane physically contains the currents, exchangers and pumps, as indicated by the blue arrows in . The currents act independently and are not connected to each other. Several of the channels encapsulate and contain further components which represent activation and inactivation gates. The addition of an encapsulation relationship informs modellers and processing software that the gates are important parts of the current model. It also prevents any other components that aren't also encapsulated by the parent component from connecting to its gates, effectively hiding them from the rest of the model.
The breakdown of the model into components and the definition of encapsulation and containment relationships between them is somewhat arbitrary. When considering how a model should be broken into components, modellers are encouraged to consider which parts of a model might be re-used and how the physiological elements of the system being modelled are naturally bounded. Containment relationships should be used to provide simple rendering information for processing software (ideally, this will correspond to the layout of the physical system), and encapsulation should be used to group sets of components into sub-models.